MNXR198231: UDP-glucose:anthocyanidin 3-O-D-glucosyltransferase

Reaction: UDP + delphinidin 3-O-beta-D-glucoside = UDP-alpha-D-glucose + delphinidin
Mass and charge balanced.
Compounds:
- UDP (MNXM1102128; chebi:58223), C9H11N2O12P2, charge -3, SMILES O=C1C=CN([C@@H]2O[C@H](COP(=O)([O-])OP(=O)([O-])[O-])[C@@H](O)[C@H]2O)C(=O)N1
- delphinidin 3-O-beta-D-glucoside (MNXM1368204; chebi:144776), C21H20O12, charge 0, SMILES [O-]C1=C2C=C(O[C@@H]3O[C@H](CO)[C@@H](O)[C@H](O)[C@H]3O)C(C3=CC(O)=C(O)C(O)=C3)=[O+]C2=CC(O)=C1
- UDP-alpha-D-glucose (MNXM1364019; chebi:58885), C15H22N2O17P2, charge -2, SMILES O=C1C=CN([C@@H]2O[C@H](COP(=O)([O-])OP(=O)([O-])O[C@H]3O[C@H](CO)[C@@H](O)[C@H](O)[C@H]3O)[C@@H](O)[C@H]2O)C(=O)N1
- delphinidin (MNXM1369088; chebi:144775), C15H9O7, charge -1, SMILES [O-]C1=CC2=C([O-])C=C(O)C=C2[O+]=C1C1=CC(O)=C(O)C(O)=C1
EC numbers: 2.4.1.115 (anthocyanidin 3-O-glucosyltransferase)

The same reaction in each source database:
- KEGG R06536 (UDP-glucose:anthocyanidin 3-O-D-glucosyltransferase): Delphinidin + UDP-glucose <=> Delphinidin 3-O-glucoside + UDP
- MetaCyc RXN-7815: UDP-alpha-D-glucose + delphinidin => UDP + delphinidin-3-O-beta-D-glucoside + H+
- Rhea 61500: delphinidin + UDP-alpha-D-glucose = delphinidin 3-O-beta-D-glucoside + UDP
